Reaction: 2'-deoxyribonucleoside diphosphate:oxidized-thioredoxin 2'-oxidoreductase
KEGG reaction R04294

## Equation
2'-Deoxyribonucleoside diphosphate + Thioredoxin disulfide + H2O <=> Ribonucleoside diphosphate + Thioredoxin

## Compounds
  H2O (C00001, H2O)
  Thioredoxin (C00342, C10H14N4O4S2R4)
  Thioredoxin disulfide (C00343, C10H12N4O4S2R4)
  Ribonucleoside diphosphate (C03723, C5H11O10P2R)
  2'-Deoxyribonucleoside diphosphate (C04232, C5H11O9P2R)

## Substrate-product pairs
  Thioredoxin / Thioredoxin disulfide (RC00013)
  Ribonucleoside diphosphate / 2'-Deoxyribonucleoside diphosphate (RC00613)

## Enzymes
  ribonucleoside-diphosphate reductase (EC 1.17.4.1)

## Comment
  general reaction (see R02017, R02018, R02019 and R02024)

## Cross-references
  RHEA: 23255
